Alpha 6 beta 4 signaling pathway
Bos taurus pathway, WikiPathways WP985
This pathway was inferred from Homo sapiens pathway WP244 with a 98.0% conversion rate.
Classified as: integrin mediated signaling pathway

The integrin alpha6beta4 was discovered in the late 1980s by two different groups and was called either alphaEbeta4 or Ic-Ic binding protein (Ic-IcBP) (1,2). The alpha6beta4 integrin is a component of Hemidesmosomes (HDs) (3, 4,5). Increased expression of alphaEbeta4 and changes in its distribution is found to be correlated with increased aggressiveness of tumors and poor prognosis (6, 7). Although integrin alpha6beta4, can interact with different laminin isoforms, its preferred ligand in the epidermal BM is laminin-5 (8, 9). The beta4 integrin is a large protein and has a cytoplasmic domain of more than 1000 amino acids (10, 11). This domain contains a Na-Ca exchanger (CalX) motif followed by two pairs of type III fibronectin (FNIII) domains separated by a connecting segment (CS). It is found to associate with the intermediate filament system through plectin and BP230, which are components of hemidesmosomes (12,13,14). Interaction of intgrin beta4 with components of hemidesmosomes including plectin, BP230 and BP180 is found to be important in signaling events associated with cell growth, survival, and migration under physiological and pathological conditions.

Studies have shown that beta4 can regulate keratinocyte migration both positively and negatively (15,16,17,18). It is also found to regulate cell survival in keratinocytes in cell culture systems under stress in a PI3K/Akt pathway dependent manner (19,18). However, alpha6beta4 was not found to have any effect on keratinocyte survival in vivo (20, 18, 16). Apart from its effects on keratinocytes, evidence suggests that integrin alpha6beta4 is important in cancer cell invasion (21,22,23,24) and survival (25,26,27,28,16,29). The cancer cell invasion is regulated through a IRS/PI3K dependent process while the effect on carcinoma cell survival in a PI3K/Akt and dependent manner. Activation of the transcription factors NFkappaB and NF-IL6 in a p38Mapk dependent pathway and subsequent activation of IL6 gene expression was shown to be mechanism of alpha6beta4 induced survival of thymocytes and proliferation of thymic epithelial cells (27,30). Integrin alpha6beta4 is also known activate the Ras/Raf/MEK/ERK cascade which is found to be involved in the regulation of cell cycle (31,32,33,34).
NetPath (http://www.netpath.org) is a collaborative project between PandeyLab at Johns Hopkins University (http://pandeylab.igm.jhmi.edu) and the Institute of Bioinformatics (http://www.ibioinformatics.org).  If you use this pathway, please cite the NetPath website until the pathway is published.

Steps of the pathway (the order is not curated; it follows the arrows of the diagram):
1. ITGB4 leads to PTK2 + PTPN11 + SHC1 (Activation of alpha6 beta 4 integrin leads to the interaction of FAK with Œ≤4 integrin subunit in HUVECs cells.)
2. ITGB4 leads to RAC1 + RHOA + IRS1 (dashed line)
3. PTK2 leads to GRB2
4. GRB2 binds SOS1
5. SOS1 leads to HRAS {GTP} (dashed line; Alpha 6 beta 4 ligation induces the activation of H-ras)
6. HRAS {GTP} leads to MAPK1 (dashed line; Alpha 6 beta 4 ligation induces the activation of ERK1/2)
7. RAC1 leads to Cofilin (dashed line)
8. Cofilin leads to Regulation of (dashed line)
9. PTPN11 leads to SRC {P} (dashed line)
10. SRC {P} leads to PTK2 (Alpha 6 beta 4 integrin induces the association and recruitment of src to the FAK involved focal adhesion complex.; SRC phosphorylates PTK2 at the Tyr925 site in B16-F10 cells.)
11. SRC {P} leads to GAB1 {P} (dashed line)
12. SRC {P} leads to MAPK14 (dashed line)
13. SHC1 leads to GRB2 (SHC1 interacts with GRB2 in primary human keratinocytes and A431 cells.)
14. RHOA leads to Regulation of (dashed line)
15. PRKCD leads to ITGB4 (with PRKCA)
16. IRS2 leads to PIK3R1 (PIK3R1 interacts with IRS1 in MDA-MB-435 cells.; PIK3R1 interacts with IRS2 in MDA-MB-435 cells. IRS proteins contain several PI3K binding sites, and involved in the activation of PI3K.)
17. PIK3R2 leads to AKT1 {P} (dashed line; PIK3R1 phosphorylates AKT1 upon stimulation of beta4 integrin receptor in A431 cells.)
18. AKT1 {P} leads to MTOR (dashed line)
19. MTOR leads to EIF4EBP1

Gene products (33): ITGB4, MAPK14, PTK2, MTOR, MAPK1, IRS2, ITGA6, PRKCD, MAPK3, GAB1, LAMA2, LAMB1, AKT1, EIF4EBP1, LAMA5, LAMC1, PTPN11, LAMC2, PIK3R2, LAMA3, SOS1, LAMB2, IRS1, GRB2, RHOA, RAC1, LAMA1, SHC1, LAMB3, PIK3R1, SRC, HRAS, PRKCA

Diagram labels: Label; Alpha 6 Beta 4 Signaling Pathway; LEGEND; Protein; mRNA; Enzyme Complex; Protein - protein dissociation; Leads to through unknown mechanism; Negative regulation of gene expression; Auto catalysis; Demethylation; Palmitoylation; Proteolytic cleavage; Induced catalysis; Induced activation; Small molecule; Molecule; Translocation; Plasma membrane; Cytoplasm; Extracellular; Endosome; Endoplasmic reticulum; Golgi apparatus; Mitochondrion; Nucleus
Notes on components:
- ITGA6: ITGB4 interacts with ITGA6 in PA-JEB keratinocytes, 804G cells,MDA-MB-435 cells and HUVECs.
References:
- Kandasamy K et al. (2010) NetPath: a public resource of curated signal transduction pathways. Genome Biol. PMID 20067622